Microbial Cell Factories for Green Production of Vitamins
Microbial Cell Factories for Green Production of Vitamins. Yanyan Wang, et al. Front Bioeng Biotechnol. 2021;9:661562. PMC8247775, F3

Metabolic network pathway of vitamin A/D/E and vitamin K. (A) MEP pathway. Dxs, 1-deoxy-D-xylulose-5-phosphate synthase; Dxr, 1-deoxy-D-xylulose-5-phosphate reductoisomerase; IspD, 2-C-methyl-D-erythritol 4-phosphate cytidylyltransferase; IspE, 4-diphosphocytidyl-2-C-methyl-D-erythritol kinase; IspF, 2-C-methyl-D-erythritol 2,4-cyclodiphosphate synthase; IspG, 1-hydroxy-2-methyl-2-(E)-butenyl 4-diphosphate synthase; IspH, 4-hydroxy-3-methylbut-2-enyl diphosphate reductase; (B) α-tocopherol biosynthesis pathway. Idi, isopentenyl diphosphate isomerase; IspA, geranyltranstransferase; CrtE, GGPP synthase; hpt, hypoxanthine phosphoribosyltransferase; γ-Tmt, γ-tocopherol methyl-transferase; Mt, methyl-transferase. (C) β-carotene biosynthesis pathway. CrtB, phytoene synthase; CrtI, phytoene desaturase; CrtY, lycopene cyclase. (D) MVA pathway. MvaS, HMG-CoA synthase; MvaA, HMG-CoA reductase; MvaK1, mevalonate kinase; MvaK2, phosphomevalonate kinase; MvaD, diphosphomevalonate decarboxylase; (E) Menaquinone-n biosynthesis pathway. HepS/HepT, heptaprenyl diphosphate synthase component I/II; MenF, isochorismate synthase; MenD, 2-succinyl-5-enolpyruvyl-6-hydroxy-3-cyclohexene-1-carboxylate synthase; MenH, demethylmenaquinone methyltransferase; MenC, o-succinylbenzoate synthase; MenE, o-succinylbenzoate-CoA ligase; MenB, 1,4-dihydroxy-2-naphthoyl-CoA synthase; MenA, 1,4-dihydroxy-2-naphthoate heptaprenyltransferase; MenG, demethylmenaquinone methyltransferase. (F) Ergosterol biosynthesis pathway.
